Glycan: (Gal)2 (GlcNAc)4 (Man)3 (Neu5Ac)2
KEGG glycan G01085

## Properties
Mass: 2224
Composition: (Gal)2 (GlcNAc)4 (Man)3 (Neu5Ac)2

## Cross-references
CCSD
GlyTouCan: G17652MS
JCGGDB: JCGG-STR008505
